Ortholog: T-cell surface glycoprotein CD3 epsilon chain
KEGG ortholog K06451
Symbol: CD3E

Pathways:
Hematopoietic cell lineage (map04640)
Th1 and Th2 cell differentiation (map04658)
Th17 cell differentiation (map04659)
T cell receptor signaling pathway (map04660)
Chagas disease (map05142)
Measles (map05162)
Human T-cell leukemia virus 1 infection (map05166)
Epstein-Barr virus infection (map05169)
Human immunodeficiency virus 1 infection (map05170)
PD-L1 expression and PD-1 checkpoint pathway in cancer (map05235)
Primary immunodeficiency (map05340)

Diseases:
T-B+Severe combined immunodeficiency (H00091)

Functional classification:
KEGG Orthology (KO) > Brite Hierarchies > Protein families: signaling and cellular processes > CD molecules
CD molecules > Proteins

Genes in model organisms:
Homo sapiens (human): CD3E
Mus musculus (house mouse): Cd3e
Rattus norvegicus (rat): Cd3e

References:
Gold DP et al. Isolation of cDNA clones encoding the 20K non-glycosylated polypeptide chain of the human T-cell receptor/T3 complex. Nature 321:431-4 (1986) PMID:3012357
de Saint Basile G et al. Severe combined immunodeficiency caused by deficiency in either the delta or the epsilon subunit of CD3. J Clin Invest 114:1512-7 (2004) doi:10.1172/JCI22588
